MNXR201816: reaction in the MetaNetX namespace

Reaction: Na(+) (MNXM27) [side 1] + D-fructopyranose (MNXM729611) [side 1] = Na(+) (MNXM27) [side 2] + D-fructopyranose (MNXM729611) [side 2]
Mass and charge balanced. Transport between compartments.
Compounds:
- Na(+) (MNXM27; chebi:29101), Na, charge 1, SMILES [Na+]
- D-fructopyranose (MNXM729611; chebi:37714), C6H12O6, charge 0, SMILES OCC1(O)OC[C@@H](O)[C@@H](O)[C@@H]1O

The same reaction in each source database:
- Rhea 72915: D-fructopyranose(out) + Na(+)(out) = D-fructopyranose(in) + Na(+)(in)
